Pathway figure: Interrogating the Metabolomic Profile of Amyotrophic Lateral Sclerosis in the Post-Mortem Human Brain by Infrared Matrix-Assisted Laser Desorption Electrospray Ionization (IR-MALDESI) Mass Spectrometry Imaging (MSI)
Paper: Interrogating the Metabolomic Profile of Amyotrophic Lateral Sclerosis in the Post-Mortem Human Brain by Infrared Matrix-Assisted Laser Desorption Electrospray Ionization (IR-MALDESI) Mass Spectrometry Imaging (MSI). Alexandria L. Sohn, et al. Metabolites. 2022 Nov;12(11):1096. PMC9696666, F7

Caption: Arginine and proline metabolism pathway with associated metabolite ion mages by IR-MALDESI. Metabolite conversions with detected proteins are shown with ion images and purple or white circles along conversion arrows. The intensity of ion images indicates higher or lower abundance of metabolite detection. Circles along the pathway highlight detection or absence of proteins in the same patients. Disease cohorts for each ion are separated by color in each ion image (orange, green, and pink for sALS, Control, and C9Pos, respectively).
